A drug

Properties
  Formula: C47H55ClF3N5O6S3. 2HCl
  Exact mass: 1045.2489
  Mol weight: 1047.54

Efficacy
  Antineoplastic, Bcl-2 family inhibitor

Class
  Antineoplastic
  DG03337  BCL-2 inhibitor

The drug described above: Navitoclax dihydrochloride (USAN)
KEGG drug D09936

Classification
  Anatomical Therapeutic Chemical (ATC) classification > L ANTINEOPLASTIC AND IMMUNOMODULATING AGENTS > L01 ANTINEOPLASTIC AGENTS > L01X OTHER ANTINEOPLASTIC AGENTS > L01XX Other antineoplastic agents > L01XX78 Navitoclax
  Drug groups > Antineoplastic > DG03337  BCL-2 inhibitor > DG03204  Navitoclax
  Target-based classification of drugs > Not elsewhere classified > Cellular process > Apoptosis > BCL2L

Comment
  ATC code: L01XX78
  Chemical structure group: DG03204

Cross-references
  CAS: 1093851-28-5
  PubChem: 135626670
  LigandBox: D09936
